Ortholog: methyl-coenzyme M reductase gamma subunit
KEGG ortholog K00402
Symbol: mcrG
EC: 2.8.4.1

## Reactions catalysed
Coenzyme B + 2-(Methylthio)ethanesulfonate <=> Coenzyme M 7-mercaptoheptanoylthreonine-phosphate heterodisulfide + Methane (R04541)

## Pathways
Methane metabolism (map00680)
Metabolic pathways (map01100)
Microbial metabolism in diverse environments (map01120)
Carbon metabolism (map01200)

## Modules
Methanogenesis, methanol => methane (M00356)
Methanogenesis, acetate => methane (M00357)
Methanogenesis, methylamine/dimethylamine/trimethylamine => methane (M00563)
Methanogenesis, CO2 => methane (M00567)

## Functional classification
Enzymes > 2. Transferases > 2.8  Transferring sulfur-containing groups > 2.8.4  Transferring alkylthio groups > 2.8.4.1  coenzyme-B sulfoethylthiotransferase

## Cross-references
GO: 0050524

## References
Ermler U et al. Crystal structure of methyl-coenzyme M reductase: the key enzyme of biological methane formation. Science 278:1457-62 (1997) PMID:9367957
